catechol
organism not stated, Comparative Toxicogenomics Database, MeSH C034221

Interactions in context:
- COMT protein results in increased methylation of catechol (PMID 24141029)
- [COMT protein results in increased methylation of catechol] which results in increased abundance of Guaiacol (PMID 24141029)
